# MC4R-NPBWR1 complex

Organism: Homo sapiens
Source: CORUM
Cell line: HEK293 cells, COS-7 cells
Purification: fluorescent resonance energy transfer; enzyme linked immunosorbent assay
Reference: PMID 20054210

Melanocortin 3 and 4 receptors (MC3R and MC4R) are known to play an essential role in hypothalamic weight regulation.

Subunits (2):
- MC4R (melanocortin 4 receptor): Melanocortin receptor 4
- NPBWR1 (neuropeptides B and W receptor 1): Neuropeptides B/W receptor type 1

Synonyms: GPR7-MC4R complex
Functions: melanocortin receptor activity; plasma membrane; G protein-coupled receptor signaling pathway; neuropeptide signaling pathway
Disease: MC4R mutations represent the most frequent monogenic cause of obesity to date.
